Abcg2 mouse PMID:31555729
GO-CAM causal activity model. Organism: Mus musculus.
Gene products: Abcg2

Steps, upstream to downstream:
1. activity of Abcg2 [mutant phenotype: PMID 31555729]
   is causally upstream of or within step 2 (tetrapyrrole metabolic process) [mutant phenotype: PMID 31555729]
2. tetrapyrrole metabolic process
   input: protoporphyrin [PMID 31555729]
3. activity of Abcg2 [mutant phenotype: PMID 31555729]
   is causally upstream of or within response to light stimulus [mutant phenotype: PMID 31555729]
4. activity of Abcg2 [mutant phenotype: PMID 31555729]
   is causally upstream of or within step 5 (response to toxic substance) [mutant phenotype: PMID 31555729]
5. response to toxic substance
   occurs in: liver [PMID 31555729]